Regulog: PdxQ - Desulfovibrionales
Species: Desulfovibrionales
Database: RegPrecise 3
Biological process: Pyridoxine/pyridoxal homeostasis
Effector: Pyridoxal-5-phosphate
Regulator family: GntR/MocR
Regulator type: Transcription factor
Genomes: Desulfovibrio vulgaris str. Miyazaki F (1 genes); Desulfovibrio desulfuricans subsp. desulfuricans str. ATCC 27774 (1 genes)
Most common sites: CTGTCC-(19)-TTGCAC-(9)-GGACAG, CTGTCC-(14)-CTGTTT-(14)-GGTCAA

Regulated gene orthologs, most conserved first:
- pdxO (Pyridoxamine 5'-phosphate oxidase-related, FMN-binding): 2 of 2 genomes (DvMF_3004, Ddes_1163)
